Pathway figure: Biosynthesis and the Roles of Plant Sterols in Development and Stress Responses
Paper: Biosynthesis and the Roles of Plant Sterols in Development and Stress Responses. Yinglin Du, et al. Int J Mol Sci. 2022 Feb;23(4):2332. PMC8875669, F2
Text mining of the figure suggests these Homo sapiens genes: SMO, DHCR24, SI, SSR2, KLHL27
Text mining of the figure suggests these Mus musculus genes: Cyp51, Smo, Dhcr24, Ssr2, oh, Ipp

Caption: Biosynthesis pathways of plant sterols. Enzymes of the plant sterols synthesis pathway are marked in blue, the key enzymes that regulate C24-alkyl sterol synthesis are depicted in yellow, major sterols in plants are marked in red, and dotted lines represent multiple reaction steps. Species names are abbreviated as follows: FDFT1, farnesyl-diphosphate farnesyltransferase; SQE, squalene monooxygenase; LAS, lanosterol synthase; CYP51; sterol C-14 demethylase; C14-R, sterol C-14 reductase; SC4DM, sterol C-4 demethylation complex enzymes (include SMO, 4-methyl sterol oxidase; 3β-HSD, 3β-hydroxysteroid dehydrogenase; 3KSR, 3-keto sterol reductase) ; 8,7-SI, sterol 8,7 isomerase; C5-SD, sterol C-5 desaturase; 7-DR, 7-dehydrocholesterol; DHCR24, Δ(24)-sterol reductase; CAS, cycloartenol synthase; SMT, sterol C24-methyl transferase; CPI, cyclopropyl sterol isomerase; SSR, sterol side-chain reductase; CYP710A, sterol C-22 desaturase.
